ModelSEED biochemistry: EC 6.3.-

34 reactions.

ATP + Glycine + Indoleacetate <=> PPi + AMP + H+ + IAA-Gly
  RXN-10429.c, rxn20903; EC 6.3.-.-; dG'0 -7.2 +/- 0.6 kcal/mol (eQuilibrator); MetaCyc RXN-10429
ATP + L-Isoleucine + Indoleacetate <=> PPi + AMP + H+ + IAA-Ile
  RXN-10430.c, rxn20904; EC 6.3.-.-; MetaCyc RXN-10430
ATP + L-Methionine + Indoleacetate <=> PPi + AMP + H+ + IAA-Met
  RXN-10431.c, rxn20905; EC 6.3.-.-; dG'0 -9.0 +/- 0.4 kcal/mol (eQuilibrator); MetaCyc RXN-10431
ATP + L-Tyrosine + Indoleacetate => PPi + AMP + H+ + IAA-Tyr
  RXN-10432.c, rxn20906; EC 6.3.-.-; MetaCyc RXN-10432
ATP + L-Tryptophan + Indoleacetate <=> PPi + AMP + H+ + IAA-Trp
  RXN-10433.c, rxn20907; EC 6.3.-.-; MetaCyc RXN-10433
ATP + L-Proline + Indoleacetate <=> PPi + AMP + H+ + IAA-Pro
  RXN-10434.c, rxn20908; EC 6.3.-.-; MetaCyc RXN-10434
ATP + L-Isoleucine + Jasmonate <=> PPi + AMP + H+ + (-)-Jasmonoyl-L-isoleucine
  RXN-10435.c, rxn20909; EC 6.3.-.-; MetaCyc RXN-10435, RXN-10455, RXN-18359
ATP + L-Isoleucine + Jasmonate <=> PPi + AMP + H+ + (-)-Jasmonoyl-L-isoleucine
  RXN-10435.v, rxn20910; EC 6.3.-.-; MetaCyc RXN-10435, RXN-10455, RXN-18359; obsolete duplicate of rxn20909
ATP + L-Valine + Jasmonate <=> PPi + AMP + H+ + (-) jasmonic acid L-valine
  RXN-10436.c, rxn20911; EC 6.3.-.-; MetaCyc RXN-10436
ATP + L-Leucine + Jasmonate <=> PPi + AMP + H+ + (-) jasmonic acid L-leucine
  RXN-10437.c, rxn20912; EC 6.3.-.-; MetaCyc RXN-10437
ATP + L-Phenylalanine + Jasmonate <=> PPi + AMP + H+ + (-) jasmonic acid L-phenylalanine
  RXN-10438.c, rxn20913; EC 6.3.-.-, 6.3.2.z; MetaCyc RXN-10438
ATP + 1-Aminocyclopropane-1-carboxylate + Jasmonic-Acids <=> PPi + AMP + H+ + Jasmonoyl-ACCs
  RXN-10439.c, rxn20914; EC 6.3.-.-, 6.3.2.M5; dG'0 -8.5 +/- 0.5 kcal/mol (eQuilibrator); MetaCyc RXN-10439
ATP + L-Glutamine + Jasmonic-Acids <=> PPi + AMP + H+ + Jasmonoyl-Glutamines
  RXN-10449.c, rxn20922; EC 6.3.-.-; MetaCyc RXN-10449
ATP + L-Isoleucine + Jasmonic-Acids <=> PPi + AMP + H+ + Jasmonoyl-Isoleucines
  RXN-10455.c, rxn20928; EC 6.3.-.-; MetaCyc RXN-10455
ATP + L-Isoleucine + Jasmonic-Acids <=> PPi + AMP + H+ + Jasmonoyl-Isoleucines
  RXN-10455.v, rxn20929; EC 6.3.-.-; MetaCyc RXN-10455; obsolete duplicate of rxn20928
ATP + L-Phenylalanine + Jasmonic-Acids <=> PPi + AMP + H+ + Jasmonoyl-Phenylalanines
  RXN-10456.c, rxn20930; EC 6.3.-.-; MetaCyc RXN-10456
ATP + L-Valine + Jasmonic-Acids <=> PPi + AMP + H+ + Jasmonoyl-Valines
  RXN-10457.c, rxn20931; EC 6.3.-.-; MetaCyc RXN-10457
ATP + L-Leucine + Jasmonic-Acids <=> PPi + AMP + H+ + Jasmonoyl-Leucines
  RXN-10459.c, rxn20932; EC 6.3.-.-; MetaCyc RXN-10459
ATP + L-Glutamate + ABEE <=> PPi + AMP + H+ + 4-aminobenzoyl-glutamate
  RXN-10884.c, rxn21191; EC 6.3.-.-; dG'0 -8.0 +/- 0.6 kcal/mol (eQuilibrator); MetaCyc RXN-10884
ATP + L-Glutamate + Vanillate <=> PPi + AMP + H+ + N-(4-hydroxy-3-methoxybenzoyl)-L-glutamate
  RXN-10885.c, rxn21192; EC 6.3.-.-; dG'0 -8.0 +/- 0.6 kcal/mol (eQuilibrator); MetaCyc RXN-10885
ATP + L-Glutamate + Benzoate <=> PPi + AMP + H+ + BA-Glu
  RXN-10886.c, rxn21193; EC 6.3.-.-; dG'0 -8.0 +/- 0.6 kcal/mol (eQuilibrator); MetaCyc RXN-10886
ATP + L-Glutamate + 4-Hydroxybenzoate <=> PPi + AMP + H+ + 4HBA-Glu
  RXN-10887.c, rxn21194; EC 6.3.-.-; dG'0 -8.1 +/- 0.6 kcal/mol (eQuilibrator); MetaCyc RXN-10887
ATP + L-Alanine + Indoleacetate <=> PPi + AMP + H+ + IAA-Ala
  RXN-2944.c, rxn23820; EC 6.3.-.-; dG'0 -7.7 +/- 0.6 kcal/mol (eQuilibrator); MetaCyc RXN-2944
ATP + L-Leucine + Indoleacetate <=> PPi + AMP + H+ + IAA-Leu
  RXN-2945.c, rxn23821; EC 6.3.-.-; MetaCyc RXN-2945
ATP + L-Aspartate + Indoleacetate <=> PPi + AMP + H+ + IAA-Asp
  RXN-2946.c, rxn23822; EC 6.3.-.-; dG'0 -8.9 +/- 0.6 kcal/mol (eQuilibrator); MetaCyc RXN-2946
ATP + L-Glutamate + Indoleacetate <=> PPi + AMP + H+ + IAA-Glu
  RXN-2947.c, rxn23823; EC 6.3.-.-; dG'0 -6.7 +/- 0.6 kcal/mol (eQuilibrator); MetaCyc RXN-2947
ATP + L-Glutamine + Indoleacetate <=> PPi + AMP + H+ + IAA-Gln
  RXN-2948.c, rxn23824; EC 6.3.-.-; MetaCyc RXN-2948
ATP + L-Valine + Indoleacetate <=> PPi + AMP + H+ + IAA-Val
  RXN-9083.c, rxn25361; EC 6.3.-.-; MetaCyc RXN-9083
ATP + L-Phenylalanine + Indoleacetate <=> PPi + AMP + H+ + IAA-Phe
  RXN-9084.c, rxn25362; EC 6.3.-.-; MetaCyc RXN-9084
ATP + L-Aspartate + Indoleacetate <=> PPi + AMP + H+ + IAA-Asp
  RXN-2946, rxn32298; EC 6.3.-.-; dG'0 -8.9 +/- 0.6 kcal/mol (eQuilibrator); MetaCyc RXN-2946; obsolete duplicate of rxn23822
ATP + L-Leucine + Indoleacetate <=> PPi + AMP + H+ + IAA-Leu
  RXN-2945, rxn32542; EC 6.3.-.-; MetaCyc RXN-2945; obsolete duplicate of rxn23821
ATP + L-Alanine + Indoleacetate <=> PPi + AMP + H+ + IAA-Ala
  RXN-2944, rxn32549; EC 6.3.-.-; dG'0 -7.7 +/- 0.6 kcal/mol (eQuilibrator); MetaCyc RXN-2944; obsolete duplicate of rxn23820
ATP + L-Isoleucine + (+)-7-Isojasmonic acid <=> PPi + AMP + H+ + (+)-7-iso-JA-L-Ile
  RXN-10455.c.metaexp.CPD-11259_CPD-731, rxn37022; EC 6.3.-.-; MetaCyc RXN-10455; Rhea 54812, 54813, 54814, 54815
ATP + L-Isoleucine + (+)-7-Isojasmonic acid <=> PPi + AMP + H+ + (+)-7-iso-JA-L-Ile
  RXN-10455.v.metaexp.CPD-11259_CPD-731, rxn37023; EC 6.3.-.-; MetaCyc RXN-10455; Rhea 54812, 54813, 54814, 54815; obsolete duplicate of rxn37022